NACA
Type: protein
Organism: Homo sapiens
Identifier: Q13765
Protein name: Nascent polypeptide-associated complex subunit alpha

Curated causal relations that act on it:
1. ILK (Scaffold protein ILK) up-regulates NACA by phosphorylation at Ser43 (PELEEQDsTQATTQQ).
  Evidence (PMID 15299025; Homo sapiens): Ilk phosphorylated alpha-nac on residue ser-43. Ilk-dependent phosphorylation of alpha-nac induced the nuclear accumulation of the coactivator and that phosphorylation of alpha-nac by ilk is required for the potentiation of c-jun-mediated responses by the kinase.